Pathway: protein lipoylation via endogenous pathway
Organism: Pseudomonas aeruginosa (strain LESB58)

Class: Protein modification

Sub-pathway: protein N(6)-(lipoyl)lysine from octanoyl-[acyl-carrier-protein]
Step 1 of 2: Octanoyltransferase, gene lipB (PLES_09791), UniProt B7V8B6, EC 2.3.1.181
  octanoyl-[ACP] + L-lysyl-[protein] = N(6)-octanoyl-L-lysyl-[protein] + holo-[ACP] + H(+) [RHEA:17665]
  Location: Cytoplasm
  Function: Catalyzes the transfer of endogenously produced octanoic acid from octanoyl-acyl-carrier-protein onto the lipoyl domains of lipoate-dependent enzymes. Lipoyl-ACP can also act as a substrate although octanoyl-ACP is likely to be the physiological substrate.
  Evidence for the pathway: by sequence model
Step 2 of 2: Lipoyl synthase, gene lipA (PLES_09801), UniProt B7V9C1, EC 2.8.1.8
  [[Fe-S] cluster scaffold protein carrying a second [4Fe-4S](2+) cluster] + N(6)-octanoyl-L-lysyl-[protein] + 2 oxidized [2Fe-2S]-[ferredoxin] + 2 S-adenosyl-L-methionine + 4 H(+) = [[Fe-S] cluster scaffold protein] + N(6)-[(R)-dihydrolipoyl]-L-lysyl-[protein] + 4 Fe(3+) + 2 hydrogen sulfide + 2 5'-deoxyadenosine + 2 L-methionine + 2 reduced [2Fe-2S]-[ferredoxin] [RHEA:16585]
  Cofactors: [4Fe-4S] cluster
  Location: Cytoplasm
  Evidence for the pathway: by sequence model
